Coffin-Siris syndrome
KEGG disease H01403
Category: Congenital malformation

Coffin-Siris syndrome (CSS) is a rare congenital anomaly syndrome characterized by growth deficiency, severe intellectual disability, microcephaly, coarse facial features and hypoplastic nail of the fifth finger and/or toe. Recently, it has been reported that mutations in genes encoding subunits of the SWI/SNF complex cause this disease.

Genes:
(CSS1) ARID1B (AT-rich interaction domain 1B)
(CSS2) ARID1A (AT-rich interaction domain 1A)
(CSS3) SMARCB1 (SWI/SNF related BAF chromatin remodeling complex subunit B1)
(CSS4) SMARCA4 (SWI/SNF related BAF chromatin remodeling complex subunit ATPase 4)
(CSS5) SMARCE1 (SWI/SNF related BAF chromatin remodeling complex subunit E1)
(CSS6) ARID2 (AT-rich interaction domain 2)
(CSS7) DPF2 (double PHD fingers 2)
(CSS8) SMARCC2 (SWI/SNF related BAF chromatin remodeling complex subunit C2)
(CSS9) SOX11 (SRY-box transcription factor 11)
(CSS10) SOX4 (SRY-box transcription factor 4)
(CSS11) SMARCD1 (SWI/SNF related BAF chromatin remodeling complex subunit D1)
(CSS12) BICRA (BRD4 interacting chromatin remodeling complex associated protein)

Pathways:
ATP-dependent chromatin remodeling (hsa03082)

Classification:
Human diseases in ICD-11 classification > 20 Developmental anomalies > Multiple developmental anomalies or syndromes > LD27  Syndromes with skin or mucosal anomalies as a major feature

Cross-references:
ICD-11: LD27.0Y
MeSH: C536436
OMIM: 135900 614607 614608 614609 616938 617808 618027 618362 615866 618506 618779 619325

References:
Tsurusaki Y et al. Coffin-Siris syndrome is a SWI/SNF complex disorder. Clin Genet 85:548-54 (2014) doi:10.1111/cge.12225
Tsurusaki Y et al. Mutations affecting components of the SWI/SNF complex cause Coffin-Siris syndrome. Nat Genet 44:376-8 (2012) PMID:22426308 [CSS1-CSS5]
Santen GW et al. Mutations in SWI/SNF chromatin remodeling complex gene ARID1B cause Coffin-Siris syndrome. Nat Genet 44:379-80 (2012) PMID:22426309 [CSS1]
Shang L et al. Mutations in ARID2 are associated with intellectual disabilities. Neurogenetics 16:307-14 (2015) PMID:26238514 [CSS6]
Vasileiou G et al. Mutations in the BAF-Complex Subunit DPF2 Are Associated with Coffin-Siris Syndrome. Am J Hum Genet 102:468-479 (2018) PMID:29429572 [CSS7]
Machol K et al. Expanding the Spectrum of BAF-Related Disorders: De Novo Variants in SMARCC2 Cause a Syndrome with Intellectual Disability and Developmental Delay. Am J Hum Genet 104:164-178 (2019) PMID:30580808 [CSS8]
Tsurusaki Y et al. De novo SOX11 mutations cause Coffin-Siris syndrome. Nat Commun 5:4011 (2014) PMID:24886874 [CSS9]
Zawerton A et al. De Novo SOX4 Variants Cause a Neurodevelopmental Disease Associated with Mild Dysmorphism. Am J Hum Genet 104:246-259 (2019) PMID:30661772 [CSS10]
Nixon KCJ et al. A Syndromic Neurodevelopmental Disorder Caused by Mutations in SMARCD1, a Core SWI/SNF Subunit Needed for Context-Dependent Neuronal Gene Regulation in Flies. Am J Hum Genet 104:596-610 (2019) PMID:30879640 [CSS11]
Barish S et al. BICRA, a SWI/SNF Complex Member, Is Associated with BAF-Disorder Related Phenotypes in Humans and Model Organisms. Am J Hum Genet 107:1096-1112 (2020) PMID:33232675 [CSS12]
